6-hydroxytryprostatin B O-methyltransferase
EC 2.1.1.293
Class: Transferases > Transferring one-carbon groups > Methyltransferases
Systematic name: S-adenosyl-L-methionine:6-hydroxytryprostatin B O-methyltransferase
Also called: ftmD (gene name)

Reaction:
- S-adenosyl-L-methionine + 6-hydroxytryprostatin B = S-adenosyl-L-homocysteine + tryprostatin A

Reactions in KEGG:
- S-Adenosyl-L-methionine + 6-Hydroxytryprostatin B <=> S-Adenosyl-L-homocysteine + Tryprostatin A (R10588)

Substrates:
- S-adenosyl-L-methionine; 6-hydroxytryprostatin B

Products:
- S-adenosyl-L-homocysteine; tryprostatin A

Pathways:
- Staurosporine biosynthesis (map00404)
- Metabolic pathways (map01100)
- Biosynthesis of secondary metabolites (map01110)

Comment:
- Involved in the biosynthetic pathways of several indole alkaloids such as tryprostatins, fumitremorgins and verruculogen.

Orthologs:
- 6-hydroxytryprostatin B O-methyltransferase (FTMD, K18280)

History:
- EC 2.1.1.293 created 2013

References:
- Kato N et al. A point mutation in ftmD blocks the fumitremorgin biosynthetic pathway in Aspergillus fumigatus strain Af293. Biosci Biotechnol Biochem 77:1061-7 (2013) PMID:23649274
